A KEGG ortholog group

Functional classification
KEGG Orthology (KO) > Brite Hierarchies > Protein families: metabolism > Protein phosphatases and associated proteins
Enzymes > 3. Hydrolases > 3.1  Acting on ester bonds > 3.1.3  Phosphoric-monoester hydrolases > 3.1.3.16  protein-serine/threonine phosphatase
Protein phosphatases and associated proteins > HAD phosphatases > Fcp/Scp phosphatases

The ortholog described above: CTD nuclear envelope phosphatase 1
KEGG ortholog K17617
Symbol: CTDNEP1, DULLARD, NEM1
EC: 3.1.3.16

Genes in model organisms
Homo sapiens (human): CTDNEP1
Mus musculus (house mouse): Ctdnep1
Drosophila melanogaster (fruit fly): CG12078, Dd, CG8584
Caenorhabditis elegans (nematode): cnep-1
Saccharomyces cerevisiae (budding yeast): NEM1
Rattus norvegicus (rat): Ctdnep1
Danio rerio (zebrafish): ctdnep1a, ctdnep1b
Schizosaccharomyces pombe (fission yeast): nem1

Cross-references
COG: COG5190
GO: 0004722

References
Tanaka SS et al. Dullard/Ctdnep1 modulates WNT signalling activity for the formation of primordial germ cells in the mouse embryo. PLoS One 8:e57428 (2013) doi:10.1371/journal.pone.0057428
Santos-Rosa H et al. The yeast lipin Smp2 couples phospholipid biosynthesis to nuclear membrane growth. EMBO J 24:1931-41 (2005) doi:10.1038/sj.emboj.7600672
